4,15-diacetylnivalenol (cpd35748) in ModelSEED biochemistry

formula C19H24O9, charge 0, mass 396.393; SMILES CC(=O)OC[C@]12[C@H](O)C(=O)C(C)=C[C@H]1O[C@@H]1[C@H](O)[C@@H](OC(C)=O)[C@]2(C)C12CO2; InChIKey PIHGROVBUUNPDW-KAECGEELSA-N

MetaCyc CPD-18425

Formed in:
- H2O + 3,4,15-triacetyl-nivalenol <=> Acetate + H+ + 4,15-diacetylnivalenol (rxn40513, EC 3.1.1.-)
Consumed in:
- H2O + 4,15-diacetylnivalenol <=> Acetate + H+ + 4-acetylnivalenol (rxn47386)